6-methyl-octanoyl-ACP (cpd11503) in ModelSEED biochemistry

formula C20H37N2O8PRS, charge -1, mass 497.0

Formed in:
- NADPH + H+ + 6-methyl-trans-oct-2-enoyl-ACP <=> NADP + 6-methyl-octanoyl-ACP (rxn05366, EC 1.3.1.0)
- NADH + H+ + 6-methyl-trans-oct-2-enoyl-ACP <=> NAD + 6-methyl-octanoyl-ACP (rxn05434, EC 1.3.1.0)
Consumed in:
- Malonyl-acyl-carrierprotein- + 6-methyl-octanoyl-ACP <=> CO2 + ACP + 8-methyl-3-oxo-decanoyl-ACP (rxn05367, EC 2.3.1.0)